A drug

Properties:
* Component: Albuterol sulfate, Budesonide

Efficacy:
* Bronchodilator

Diseases:
* Asthma

Metabolism:
* Enzyme: SULT1A3

Class:
* Metabolizing enzyme substrate
* DG03291  SULT1A3 substrate

The drug described above: Albuterol and budesonide
KEGG drug D12757
Also called: Salbutamol and budesonide; Airsupra (TN)

Classification:
* Anatomical Therapeutic Chemical (ATC) classification > R RESPIRATORY SYSTEM > R03 DRUGS FOR OBSTRUCTIVE AIRWAY DISEASES > R03A ADRENERGICS, INHALANTS > R03AK Adrenergics in combination with corticosteroids or other drugs, excl. anticholinergics > R03AK15 Salbutamol and budesonide
* USP drug classification > Respiratory Tract/Pulmonary Agents > Bronchodilator Combinations > Budesonide/ Albuterol Sulfate
* Drug groups > Metabolizing enzyme substrate > DG03291  SULT1A3 substrate
* Drug metabolizing enzymes and transporters [br08309.html] > Drug metabolizing enzymes

Comment:
* ATC code: R03AK15
* Product: D12757<US>

Cross-references:
* PubChem: 497621170
